# Glu-P-2
KEGG compound C19245
Also called: 2-Aminodipyrido[1,2-a:3',2'-d]imidazole

Properties
- Formula: C10H8N4
- Exact mass: 184.0749
- Mol weight: 184.1973

Cross-references
- CAS: 67730-10-3
- PubChem: 124489917
- ChEBI: 82331
